A drug group

[Class]
  Neuropsychiatric agent
  DG03225  Orexin receptor antagonist
  Metabolizing enzyme substrate
  DG01633  CYP3A/CYP3A4 substrate

The drug group described above: Daridorexant
KEGG drug group DG03119

[Members]
  D11886  Daridorexant (USAN/INN)
  D11887  Daridorexant hydrochloride (JAN/USAN)  <JP/US>

[Comment]
  ATC code: N05CJ03
